insE5EF5F5
Escherichia coli K-12 MG1655, RegulonDB 14.5

Location: 2170236-2171398, forward strand
Promoter sequences: the transcription start is the capital letter

Genes in order:
1. insE5 (b2088): IS3 element protein InsE
2. insEF5 (None): IS3 element transposase
3. insF5 (b2089): IS3 element protein InsF

Transcription units:
- insE5, insEF5, insF5. Weak evidence.
